Peptidoglycan recycling in Vibrio parahaemolyticus serotype O3:K6 (strain RIMD 2210633)

Class: Cell wall biogenesis

Member: Anhydro-N-acetylmuramic acid kinase, gene anmK (VP0544), UniProt Q87S80, EC 2.7.1.170
  1,6-anhydro-N-acetyl-beta-muramate + ATP + H2O = N-acetyl-D-muramate 6-phosphate + ADP + H(+) [RHEA:24952]
  Function: Catalyzes the specific phosphorylation of 1,6-anhydro-N-acetylmuramic acid (anhMurNAc) with the simultaneous cleavage of the 1,6-anhydro ring, generating MurNAc-6-P. Is required for the utilization of anhMurNAc either imported from the medium or derived from its own cell wall murein, and thus plays a role in cell wall recycling.
  Evidence for the pathway: by sequence model
Member: N-acetylmuramic acid 6-phosphate etherase 1, gene murQ1 (VP0543), UniProt Q87S81, EC 4.2.1.126
  N-acetyl-D-muramate 6-phosphate + H2O = N-acetyl-D-glucosamine 6-phosphate + (R)-lactate [RHEA:26410]
  Function: Specifically catalyzes the cleavage of the D-lactyl ether substituent of MurNAc 6-phosphate, producing GlcNAc 6-phosphate and D-lactate. Together with AnmK, is also required for the utilization of anhydro-N-acetylmuramic acid (anhMurNAc) either imported from the medium or derived from its own cell wall murein, and thus plays a role in cell wall recycling.
  Evidence for the pathway: by sequence model
Member: N-acetylmuramic acid 6-phosphate etherase 2, gene murQ2 (VPA1743), UniProt Q87FD6, EC 4.2.1.126
  N-acetyl-D-muramate 6-phosphate + H2O = N-acetyl-D-glucosamine 6-phosphate + (R)-lactate [RHEA:26410]
  Function: Specifically catalyzes the cleavage of the D-lactyl ether substituent of MurNAc 6-phosphate, producing GlcNAc 6-phosphate and D-lactate. Together with AnmK, is also required for the utilization of anhydro-N-acetylmuramic acid (anhMurNAc) either imported from the medium or derived from its own cell wall murein, and thus plays a role in cell wall recycling.
  Evidence for the pathway: by sequence model
Member: N-acetyl-D-glucosamine kinase, gene nagK (VP1494), UniProt Q87PK8, EC 2.7.1.59
  N-acetyl-D-glucosamine + ATP = N-acetyl-D-glucosamine 6-phosphate + ADP + H(+) [RHEA:17417]
  Function: Catalyzes the phosphorylation of N-acetyl-D-glucosamine (GlcNAc) derived from cell-wall degradation, yielding GlcNAc-6-P.
  Evidence for the pathway: by sequence model
